epoxyeicosapentaenoates
=======================

SwissLipids class SLM:000782314.
Parent class: Eicosanoid derivatives
ChEBI: CHEBI:133541
Lipid structures in the class: 1